Candidate Homo sapiens genes, from OCR of the figure and alias matching: MTOR, VHL, EPO, MMP2

Caption: HIF signaling pathway in normoxic and hypoxic state. Phosphatidyl inositol-4,5-bisphosphate-3-kinase (PI3K)-protein kinase B (PKB)/AKT pathway; co-activator CBP/p300; mammalian target of rapamycin (mTOR); MAPK/extracellular signal-regulated kinase (MEK); extracellular signal-regulated kinase (Erk); eukaryotic translation initiation factor 4E (eIF-4E) binding protein (4E-BP1); asparagine 803 (Asn803); factor-inhibiting hypoxia-inducible factor (FIH); Vascular Endothelial Growth Factor (VEGF); erythropoietin (EPO); Lactate Dehydrogenase (LDH); Transforming Growth Factor β (TGF-β); Carbonic Anhydrase 9 (CAIX); Matrix Metallopeptidase 2 (MMP2); Glucose transporter 1 (GLUT1); tumor-suppressing protein von Hippel–Lindau (pVHL); hypoxia response elements (HRE)
Paper: Metabolites in the Dance: Deciphering Gut-Microbiota-Mediated Metabolic Reprogramming of the Breast Tumor Microenvironment. Afaf Altrawy, et al. Cancers (Basel). 2024 Dec;16(24). PMC11674667, F3
Pathway figure: HIF signaling pathway in normoxic and hypoxic state
